Ortholog: putative ABC transport system permease protein
KEGG ortholog K02004
Symbol: ABC.CD.P

## Functional classification
* KEGG Orthology (KO) > Brite Hierarchies > Protein families: signaling and cellular processes > Transporters
* Transporters > ABC transporters, prokaryotic type > ABC-2 type and other transporters > Putative ABC transporter

## Genes in model organisms
* Escherichia coli K-12 MG1655: ybbP
* Bacillus subtilis subsp. subtilis 168: yclI, yvcS
* Mycobacterium tuberculosis H37Rv: Rv0072, Rv0987, Rv2563
* Pseudomonas aeruginosa PAO1: PA0072, PA2858, PA4065, PA4593
* Synechocystis sp. PCC 6803: slr0594

## Cross-references
* COG: COG0577 COG3127
* TC: 3.A.1
